Organism: Pseudomonas putida KT2440
Source: RegPrecise 3
Regulator type: Transcription factor
Size: 1 genes in 1 operons
Method: comparative genomics reconstruction; positions are relative to the first gene's start codon

Regulated operons:
Operon gabP
  Site: TGATGTACAGGT at -78 (score 6)
  gabP (PP2543): Gamma-aminobutyrate permease

Regulon: GabR2 regulon
Biological process: Gamma-aminobutyrate utilization
Effector: Gamma-aminobutyric acid
Regulator family: GntR/MocR
Regulator locus tag: PP2542
Regulog: GabR2 - Pseudomonadaceae
